Organism: Sulfurimonas denitrificans (strain ATCC 33889 / DSM 1251) (Thiomicrospira denitrificans (strain ATCC 33889 / DSM 1251))

Sub-pathway: AMP from IMP
Step 1 of 2: Adenylosuccinate synthetase, gene purA (Suden_0075), UniProt Q30UH5, EC 6.3.4.4
  IMP + L-aspartate + GTP = N(6)-(1,2-dicarboxyethyl)-AMP + GDP + phosphate + 2 H(+) [RHEA:15753]
  Cofactors: Mg(2+)
  Location: Cytoplasm
  Evidence for the pathway: by sequence model

Pathway: AMP biosynthesis via de novo pathway (purine metabolism) in Sulfurimonas denitrificans (strain ATCC 33889 / DSM 1251) (Thiomicrospira denitrificans (strain ATCC 33889 / DSM 1251)).
